# MSG5, Msg5p (Saccharomyces cerevisiae S288c)

Lipid-related gene in the LIPID MAPS Proteome Database (LMP007355). Gene ID 855674. UniProt P38590.

Synonyms: -
EC Number: 3.1.3.48;
Catalytic Activity: Protein tyrosine phosphate + H(2)O = protein tyrosine + phosphate
Catalytic Activity: Protein tyrosine phosphate + H(2)O = protein tyrosine + phosphate. {ECO:0000255 PROSITE-ProRule:PRU10044}.
Function: Dual specificity phosphatase that dephosphorylates MAP kinase FUS3 on both a Tyr and a Ser or Thr. Has a role in adaptation to pheromone.
Induction: By pheromone.
Similarity: Belongs to the protein-tyrosine phosphatase family. Non-receptor class dual specificity subfamily
Similarity: Belongs to the protein-tyrosine phosphatase family. Non-receptor class dual specificity subfamily. {ECO:0000305}.
KEGG pathways: MAPK signaling pathway - yeast
GO function: protein tyrosine phosphatase activity (IEA); protein tyrosine/serine/threonine phosphatase activity (IDA)
GO process: adaptation of signaling pathway by response to pheromone involved in conjugation with cellular fusion (IMP); cell cycle (IEA); inactivation of MAPK activity involved in cell wall organization or biogenesis (IDA); inactivation of MAPK activity involved in conjugation with cellular fusion (IDA); protein dephosphorylation (IDA); regulation of fungal-type cell wall organization (IMP); regulation of MAPK export from nucleus (IMP)
GO component: cytoplasm (IDA); nucleus (IDA)
Domains: Dual specificity phosphatase; Dual specificity phosphatase, catalytic domain; Dual specificity phosphatase, subgroup, catalytic domain; Protein-tyrosine phosphatase, active site; Protein-tyrosine phosphatase-like; Protein-tyrosine/Dual specificity phosphatase